Caption: Assigned metabolites are written in black, whereas non-assigned ones are written in blue italic letters. Solid arrows connect metabolites from a same metabolic pathway, showed here in a simplified way. Dashed arrows connect different pathways sharing a same metabolite.
Paper: 1H NMR metabolomic study of auxotrophic starvation in yeast using Multivariate Curve Resolution-Alternating Least Squares for Pathway Analysis. Francesc Puig-Castellví, et al. Sci Rep. 2016;6:30982. PMC4971537, F3
Pathway figure: 1H NMR metabolomic study of auxotrophic starvation in yeast using Multivariate Curve Resolution-Alternating Least Squares for Pathway Analysis
